Organism: Thermococcus kodakarensis (strain ATCC BAA-918 / JCM 12380 / KOD1) (Pyrococcus kodakaraensis (strain KOD1))

Member: Galactokinase, gene galK (TK1831), UniProt Q5JEK8, EC 2.7.1.6
  alpha-D-galactose + ATP = alpha-D-galactose 1-phosphate + ADP + H(+) [RHEA:13553]
  Location: Cytoplasm
  Evidence for the pathway: by sequence model

Pathway: galactose metabolism (carbohydrate metabolism) in Thermococcus kodakarensis (strain ATCC BAA-918 / JCM 12380 / KOD1) (Pyrococcus kodakaraensis (strain KOD1)).
